Il36a
Organism: Mus musculus
Protein name: Interleukin-36 alpha

Ligands in cell-cell communication lists:
- Il36rn (Interleukin-36 receptor antagonist protein): listed by OmniPath ligrecextra